LPS lipid A biosynthesis in Porphyromonas gingivalis (strain ATCC BAA-308 / W83)

Class: Bacterial outer membrane biogenesis

Member: UDP-3-O-acylglucosamine N-acyltransferase, gene lpxD (PG_0072), UniProt Q7MXT7, EC 2.3.1.191
  a UDP-3-O-[(3R)-3-hydroxyacyl]-alpha-D-glucosamine + a (3R)-hydroxyacyl-[ACP] = a UDP-2-N,3-O-bis[(3R)-3-hydroxyacyl]-alpha-D-glucosamine + holo-[ACP] + H(+) [RHEA:53836]
  Function: Catalyzes the N-acylation of UDP-3-O-acylglucosamine using 3-hydroxyacyl-ACP as the acyl donor. Is involved in the biosynthesis of lipid A, a phosphorylated glycolipid that anchors the lipopolysaccharide to the outer membrane of the cell.
  Evidence for the pathway: by sequence model
